Nuclear Pore Complex (NPC) Disassembly

Organism: Homo sapiens
Source: Reactome R-HSA-3301854

Nuclear envelope breakdown in mitosis involves permeabilization of the nuclear envelope through disassembly of the nuclear pore complex (NPC) (reviewed by Guttinger et al. 2009). Nucleoporin NUP98, located at both the cytoplasmic and the nucleoplasmic side of the NPC (Griffis et al. 2003), and involved in the formation of the transport barrier through its FG (phenylalanine glycine) repeats that protrude into the central cavity of the NPC (Hulsmann et al. 2012), is probably the first nucleoporin that dissociates from the NPC at the start of mitotic NPC disassembly (Dultz et al. 2008). NUP98 dissociation is triggered by phosphorylation. Phosphorylation of NUP98 by CDK1 and NIMA family kinases NEK6 and/or NEK7 is needed for NUP98 dissociation from the NPC (Laurell et al. 2011). While the phosphorylation of NUP98 by CDK1 and NEK6/7 is likely to occur simultaneously, CDK1 and NEK6/7-mediated phosphorylations are shown as separate events, for clarity purposes.
References, PMID: 18316408, 19234477, 12589057, 22901806, 21335236

Parent pathway: Nuclear Envelope Breakdown

Steps in order:

Step 1. CDK1 phosphorylates NUP98
Reaction: Nuclear Pore Complex (NPC) [nuclear envelope] + 40 ATP [cytosol] → 40 ADP [cytosol] + Nuclear Pore Complex (p-2S,3T-NUP98) [nuclear envelope]
Catalysed by: CCNB1,CCNB2:p-T161-CDK1 [cytosol], cyclin-dependent protein serine/threonine kinase activity (EC 2.7.11.22)
CDK1 activity promotes the nuclear pore complex (NPC) disassembly in mitosis (Muhlhausser and Kutay 2007). While NUP98 is probably not the only nucleoporin phosphorylated by CDK1 at mitotic entry, NUP98 is the best characterized CDK1 target among nuclear pore complex components. NUP98 threonine residues T529, T536, and T653, as well as serine residues S595 and S606 were found to be phosphorylated when NUP98 was isolated from mitotic HeLa cells (human cervical carcinoma cell line); these five sites match the CDK1 target site consensus and are phosphorylated by CDK1:CCNB in vitro (Laurell et al. 2011). The NUP98 splicing isoform NUP98-4 was used in the study by Laurell et al. 2011 and the indicated positions of phosphorylated amino acid residues refer to this isoform. An additional splicing isoform NUP98-3, the product of an alternative splicing site in exon10 of the NUP98 gene, which is 17 amino acids longer than NUP98-4, could also be a part of the NPC. CDK1-phosphorylated residues in NUP98-3 would be threonines T546, T553 and T670, and serines S612 and S623.
Where:
  Nuclear Pore Complex (NPC) = complex of 16 NUP210, 32 Nup107-160 complex, 32 Nup62 Complex, 32 Nup93 complex, 16 Tpr, 16 POM121, 32 Nup50, 8 Nup153, 8 AAAS(1-546), 8 Nup214, 48 RAE1, 8 NUP98, 16 Nup188, 8 RANBP2, 16 NUPL2 (NUP42), 32 NDC1, 32 Nup88, 16 SEH1L-2
  Nup107-160 complex = complex of Nup107, SEC13, NUP98-5, Nup37, Nup133, SEH1L-1, Nup85, Nup160, Nup43
  Nup62 Complex = complex of Nup62, Nup54, NUP58
  NUP58 = any of NUP58-1, NUP58-2
  Nup93 complex = complex of Nup93, NUP35, Nup205, Nup155
  POM121 = any of POM121, POM121C
  NUP98 = any of NUP98-4, NUP98-3
  Nuclear Pore Complex (p-2S,3T-NUP98) = complex of 16 NUP210, 32 Nup107-160 complex, 32 Nup62 Complex, 32 Nup93 complex, 16 Tpr, 16 POM121, 32 Nup50, 8 Nup153, 8 AAAS(1-546), 8 Nup214, 48 RAE1, 16 Nup188, 8 RANBP2, 16 NUPL2 (NUP42), 8 p-2S,3T-NUP98, 32 NDC1, 32 Nup88, 16 SEH1L-2
  p-2S,3T-NUP98 = any of p-2S,3T-NUP98-4, p-2S,3T-NUP98-3
  p-2S,3T-NUP98-4: with O-phospho-L-threonine at 529, O-phospho-L-threonine at 536, O-phospho-L-serine at 595, O-phospho-L-serine at 606, O-phospho-L-threonine at 653
  p-2S,3T-NUP98-3: with O-phospho-L-threonine at 546, O-phospho-L-threonine at 553, O-phospho-L-serine at 612, O-phospho-L-serine at 623, O-phospho-L-threonine at 670
  CCNB1,CCNB2:p-T161-CDK1 = any of CCNB1:p-T161-CDK1, CCNB2:p-T161-CDK1
  CCNB1:p-T161-CDK1 = complex of CCNB1, p-T161-CDK1
  p-T161-CDK1: with O-phospho-L-threonine at 161
  CCNB2:p-T161-CDK1 = complex of CCNB2, p-T161-CDK1
References, PMID: 21335236, 17698605
Follows, from another pathway: Dephosphorylation of cytoplasmic Cyclin B1/B2:phospho-Cdc2 (Thr 14, Tyr 15) complexes by CDC25B (in Cyclin A/B1/B2 associated events during G2/M transition)
Leads to: step 2

Step 2. NEK6/NEK7 phosphorylates NUP98
Reaction: Nuclear Pore Complex (p-2S,3T-NUP98) [nuclear envelope] + 16 ATP [cytosol] → Partially Disassembled NPC [nuclear envelope] + 16 ADP [cytosol] + 4 p-4S,3T-NUP98 [nucleoplasm] + 4 p-4S,3T-NUP98 [cytosol]
Catalysed by: p-3S,2T-NEK9: p-S206-NEK6/ p-S195-NEK7 [cytosol], protein serine/threonine kinase activity (active unit: p-S206-NEK6/p-S195-NEK7) (EC 2.7.11.-)
Phosphorylation of NUP98 by NEK6 (and/or NEK7) promotes nuclear envelope permeabilization by initiating nuclear pore complex (NPC) disassembly. Two NUP98 serine residues, S591 and S822 (referring to NUP98 splice variant NUP98-4; these residues correspond to S608 and S839 of NUP98 splice variant NUP98-3), are phosphorylated on NUP98 isolated from mitotic HeLa cells (human cervical cancer cell line). These serine residues match the NEK6 target site consensus and are phosphorylated by NEK6 in vitro. Both sites can also be phosphorylated in vitro by NEK7 and weakly by NEK2. As NEK7 but not NEK2 was shown to be involved, with NEK6, in nuclear envelope permeabilization, NEK2 is not shown as the NUP98 kinase. Phosphorylated NUP98 dissociates from the NPC (Laurell et al. 2011). As NUP98 localizes to both sides of the NPC, cytosolic and nucleoplasmic (Griffis et al. 2003), the reaction shows a portion of NUP98 being released to the cytosol, and a portion of NUP98 dissociating into the nucleus, similar to what is observed by immunocytochemistry (Laurell et al. 2011).
Where:
  Partially Disassembled NPC = complex of 16 NUP210, 32 Nup107-160 complex, 32 Nup62 Complex, 32 Nup93 complex, 16 Tpr, 16 POM121, 32 Nup50, 8 Nup153, 8 AAAS(1-546), 8 Nup214, 48 RAE1, 16 Nup188, 8 RANBP2, 16 NUPL2 (NUP42), 32 NDC1, 32 Nup88, 16 SEH1L-2
  p-4S,3T-NUP98 = any of p-4S,3T-NUP98-4, p-4S,3T-NUP98-3
  p-4S,3T-NUP98-4: with O-phospho-L-threonine at 529, O-phospho-L-threonine at 536, O-phospho-L-serine at 591, O-phospho-L-serine at 595, O-phospho-L-serine at 606, O-phospho-L-threonine at 653, O-phospho-L-serine at 822
  p-4S,3T-NUP98-3: with O-phospho-L-threonine at 546, O-phospho-L-threonine at 553, O-phospho-L-serine at 608, O-phospho-L-serine at 612, O-phospho-L-serine at 623, O-phospho-L-threonine at 670, O-phospho-L-serine at 839
  p-3S,2T-NEK9: p-S206-NEK6/ p-S195-NEK7 = complex of p-3S,2T-NEK9, p-S206-NEK6/p-S195-NEK7
  p-3S,2T-NEK9 (as a complex) = complex of 2 p-3S,2T-NEK9
  p-3S,2T-NEK9: with O-phospho-L-serine at 29, O-phospho-L-threonine at 210, O-phospho-L-threonine at 333, O-phospho-L-serine at 750, O-phospho-L-serine at 869
  p-S206-NEK6/p-S195-NEK7 = any of p-S206-NEK6, p-S195-NEK7
  p-S206-NEK6: with O-phospho-L-serine at 206
  p-S195-NEK7: with O-phospho-L-serine at 195
References, PMID: 21335236, 12589057
Follows, from another pathway: NEK9 phosphorylates NEK6/NEK7 (in Activation of NIMA Kinases NEK9, NEK6, NEK7)

Participating genes (36): AAAS, CCNB1, CCNB2, CDK1, NDC1, NEK6, NEK7, NEK9, NUP107, NUP133, NUP153, NUP155, NUP160, NUP188, NUP205, NUP210, NUP214, NUP35, NUP37, NUP42, NUP43, NUP50, NUP54, NUP58, NUP62, NUP85, NUP88, NUP93, NUP98, POM121, POM121C, RAE1, RANBP2, SEC13, SEH1L, TPR